BFR1 (SGD:S000005724)
Organism: Saccharomyces cerevisiae S288C
Type: Gene Ontology causal activity model

Annotated activities:
- BFR1 has RNA binding [direct assay: PMID 11410665]
- BFR1 has mRNA binding [mutant phenotype: PMID 31455610]
- BFR1 acts in regulation of mitotic nuclear division [mutant phenotype: PMID 8913743]
- BFR1 acts in protein O-linked glycosylation via mannose [mutant phenotype: PMID 31835530]
- BFR1 acts in protein insertion into ER membrane [mutant phenotype: PMID 31455610]
- BFR1 acts in intracellular mRNA localization (part of cellular response to glucose starvation) [mutant phenotype: PMID 24424022]
- BFR1 acts in meiotic cell cycle [mutant phenotype: PMID 8913743]
Other statements:
- BFR1 (located in cytoplasm) [direct assay: PMID 23222640]
- BFR1 (located in endoplasmic reticulum) [mutant phenotype: PMID 31455610]
- BFR1 (located in nuclear outer membrane-endoplasmic reticulum membrane network) [direct assay: PMID 11410665]
- BFR1 (part of ribonucleoprotein complex) [direct assay: PMID 11410665]